# Leukotriene A4
Organism: Homo sapiens

Receptors in cell-cell communication lists:
1. CYSLTR1 (Cysteinyl leukotriene receptor 1): listed by MetaLinksDB; metabolite binding; score 918
2. CYSLTR2 (Cysteinyl leukotriene receptor 2): listed by MetaLinksDB; metabolite binding; score 916